glycogen degradation II

Organisms with evidence: Homo sapiens, Escherichia coli str. K-12 substr. MG1655, Saccharomyces cerevisiae, Drosophila melanogaster, Arabidopsis thaliana, Bacillus subtilis, Pseudomonas aeruginosa, Mycobacterium tuberculosis H37Rv, Bifidobacterium longum, Lactococcus lactis, Solanum tuberosum, Yersinia enterocolitica (type O:8), Streptococcus mutans, Thermotoga maritima, Nicotiana tabacum, Giardia duodenalis
Source: MetaCyc

Steps:
1. a glycogen + phosphate => an α-limit dextrin + α-D-glucopyranose 1-phosphate (EC 2.4.1.1; GLYCOPHOSPHORYL-RXN)
   enzyme: glycogen phosphorylase [Homo sapiens], encoded by PYGL (P06737), PYGB (P11216), PYGM (P11217)
   enzyme: glycogen phosphorylase, gene not recorded (protein glycogen phosphorylase b subunit); cofactors: AMP; inhibited by ATP (allosteric), D-glucose (allosteric), ADP (allosteric)
   enzyme: glycogen phosphorylase [Escherichia coli], encoded by glgP (b3428); cofactors: pyridoxal 5'-phosphate; activated by PTSH-MONOMER (allosteric), fluoride, sodium sulfate, AMP; inhibited by nitrate, persulfate, iodide, UDP-D-glucose (competitive), ADP-α-D-glucose (competitive), p-chloromercuribenzoate, Ag2+, Hg2+, Zn2+, dTDP-α-D-glucose (competitive), hydrogen cyanide, Cu2+, β-D-glucopyranose (competitive); located in cytosol
   enzyme: glycogen phosphorylase [Saccharomyces cerevisiae], encoded by GPH1 (YPR160W); cofactors: pyridoxal 5'-phosphate; inhibited by β-D-glucose 6-phosphate (competitive)
   enzyme: glycogen phosphorylase [Drosophila melanogaster], encoded by GlyP (CG7254); cofactors: pyridoxal 5'-phosphate; activated by AMP; inhibited by D-glucopyranose 6-phosphate, ATP, UDP-α-D-glucose, D-glucose, IMP, caffeine
2. an α-limit dextrin => a debranched α-limit dextrin (EC 3.2.1.33, 2.4.1.25; RXN-19947)
   enzyme: glycogen debranching system [Homo sapiens], encoded by AGL (P35573)
   enzyme: glycogen debranching system [Saccharomyces cerevisiae], encoded by GDB1 (YPR184W)
3. a debranched α-limit dextrin + phosphate => α-D-glucopyranose 1-phosphate (EC 2.4.1.1; RXN-9025)
   enzyme: debranched limit dextrin phosphorylase [Saccharomyces cerevisiae], encoded by GPH1 (YPR160W)
   enzyme: maltodextrin phosphorylase [Escherichia coli], encoded by malP (b3417); located in cytosol
   enzyme: glycogen phosphorylase [Homo sapiens], encoded by PYGM (P11217), PYGL (P06737), PYGB (P11216)
4. α-D-glucopyranose 1-phosphate <=> D-glucopyranose 6-phosphate (EC 5.4.2.2; PHOSPHOGLUCMUT-RXN)
   enzyme: phosphoglucomutase [Saccharomyces cerevisiae], encoded by PGM2 (YMR105C); inhibited by Li+
   enzyme: phosphoglucomutase [Homo sapiens], encoded by PGM2 (MSTP006)
   enzyme: phosphoglucomutase [Arabidopsis thaliana], encoded by PGM (At5g51820)
   enzyme: phosphoglucomutase [Saccharomyces cerevisiae], encoded by PGM1 (YKL127W)
   enzyme: α-phosphoglucomutase [Bacillus subtilis], encoded by pgcA (BSU09310)
   enzyme: phosphoglucomutase [Pseudomonas aeruginosa], encoded by algC (PA5322); cofactors: Mg2+
   enzyme: α-phosphoglucomutase, gene not recorded (protein StpPGM)
   enzyme: phosphoglucomutase [Homo sapiens], encoded by PGM2 (MSTP006); activated by Mg2+ (allosteric)
   enzyme: phosphoglucomutase [Escherichia coli], encoded by pgm (b0688); cofactors: Mg2+; activated by α-glucose 1,6-bisphosphate, L-cysteine; inhibited by acetyl-CoA (noncompetitive), GTP (noncompetitive), Be2+, p-chloromercuribenzoate, α-glucose 1,6-bisphosphate (competitive), Mn2+, Fe2+, dTDP (noncompetitive), α-D-glucopyranose 1-phosphate (competitive), Cu+, coenzyme A (noncompetitive), Al3+; located in cytosol
   enzyme: phosphoglucomutase [Mycobacterium tuberculosis], encoded by pgmA (I6Y2G3); inhibited by β-D-fructose 2,6-bisphosphate (competitive); located in cytosol
   enzyme: phosphoglucomutase [Homo sapiens], encoded by PGM1 (P36871); cofactors: Mg2+; located in cytoplasm
   enzyme: phosphoglucomutase [Bifidobacterium longum], encoded by pgmA
   enzyme: phosphoglucomutase [Lactococcus lactis], encoded by pgmA
   enzyme: phosphoglucomutase [Solanum tuberosum], encoded by pgm II
   enzyme: phosphoglucomutase [Yersinia enterocolitica (type O:8)], encoded by pgm (A1JQP9)
5. a debranched α-limit dextrin + H2O => D-glucopyranose (EC 3.2.1.3; RXN-9024)
   enzyme: glucan 1,4-α-glucosidase [Saccharomyces cerevisiae], encoded by SGA1 (YIL099W)
   follows step 2
6. D-glucopyranose + ATP => D-glucopyranose 6-phosphate + ADP + H+ (EC 2.7.1.1, 2.7.1.2; GLUCOKIN-RXN)
   enzyme: glucokinase [Streptococcus mutans], encoded by glk (Q8DVE8); activated by Co2+ (allosteric), Mn2+ (allosteric); inhibited by β-D-glucose 6-phosphate (competitive), ADP (noncompetitive)
   enzyme: D-glucopyranose 6-kinase [Homo sapiens], encoded by HK3 (P52790), HK1 (P19367); located in membrane
   enzyme: glucokinase [Escherichia coli], encoded by glk (b2388); inhibited by D-glucosamine, phosphoenolpyruvate (competitive); located in cytosol
   enzyme: hexokinase [Arabidopsis thaliana], encoded by HXK2 (At2g19860), HXK1 (At4g29130)
   enzyme: glucokinase [Saccharomyces cerevisiae], encoded by GLK1 (YCL040W)
   enzyme: glucokinase [Thermotoga maritima], encoded by glk (TM_1469); activated by Co2+ (allosteric), Mn2+ (allosteric), Mg2+ (allosteric)
   enzyme: ATP:D-glucose 6-phosphotransferase [Nicotiana tabacum], encoded by Hxk2 (Q6Q8A5); located in chloroplast stroma
   enzyme: D-glucopyranose 6-kinase [Homo sapiens], encoded by HK2 (P52789); located in mitochondrial outer membrane
   enzyme: α-D-glucopyranose 6-kinase [Homo sapiens], encoded by HK2 (P52789); located in mitochondrial outer membrane
   enzyme: glucokinase [Homo sapiens], encoded by GCK (P35557)
   enzyme: α-D-glucopyranose 6-kinase [Homo sapiens], encoded by HK3 (P52790), HK1 (P19367); located in membrane
   enzyme: glucokinase [Giardia intestinalis], encoded by GL50803_8826 (E2RU42); inhibited by ADP (competitive), β-D-glucose 6-phosphate (competitive)
   enzyme: glucokinase [Bacillus subtilis], encoded by glcK (BSU24850); located in cytosol

Genes (29): PYGL, PYGB, glgP, GPH1, GlyP, PYGM, AGL, GDB1, malP, PGM2, PGM, PGM1, pgcA, algC, pgm, pgmA, pgm II, SGA1, glk, HK3, HK1, HXK2, GLK1, Hxk2, HK2, GCK, GL50803_8826, HXK1, glcK

Identifier: PWY-5941
Synonyms: glycogenolysis II
Pathway class: Glycan Degradation; Glycogen Degradation
Expected taxonomic range: Archaea; Bacteria; Opisthokonta
